# Glycol
KEGG compound C15588

Properties:
* Formula: C2H6O2
* Exact mass: 62.0368
* Mol weight: 62.07

Reactions:
* Epoxide + H2O <=> Glycol (R02822, EC 3.3.2.10)

Comment:
* Generic compound in reaction hierarchy

Cross-references:
* PubChem: 17396580
* ChEBI: 30742
* PDB-CCD: EDO[PDBj]
* J-GLOBAL: J4.061D
